SynGO synapse annotation of Plcxd3
GO-CAM causal activity model. Organism: Mus musculus.
Rationale: The authors used synaptosomes derived from vGlut-Venus knockin mice to enrich for glutamatergic presynaptic terminals. Mass spectrometry was performed to detect protein content, which identified PLCXD3. Although this method favors the detection of presynaptic proteins, postsynaptic or extrasynaptic localization of PLCXD3 cannot be excluded with this method. 22/11/2017 Pim - Protein listed as "coiled-coil-helix-coiled-coil-helix domain containing 3" with accession gi|21313618 in Table S2.. Experimental description: Our S-synaptosome preparation was adapted from two previously published protocols (Hebb & Whittaker, 1958; Huttner et al, 1983). Briefly, forebrains of one or two mice were homogenized in 4 ml of ice-cold homogenization buffer (0.32 M Sucrose, 4 mM HEPES pH 7.4, 1 μM PMSF, 1 μg/ml Aprotinin, 1 μg/ml Leupeptin) using a 5-ml glass-Teflon homogenizer with 12 gentle strokes.
Gene products: Plcxd3

Annotated activities:
1. activity of Plcxd3 [cell fractionation, mass spectrometry: PMID 24413018]
   occurs in: synapse (part of glutamatergic synapse (part of forebrain)) [PMID 24413018]